Organism: Mus musculus

Receptors in cell-cell communication lists:
1. Il27ra (Interleukin-27 receptor subunit alpha): listed by Baccin 2020, Cain 2020, CellTalkDB, ConnectomeDB2025, NicheNet v1, OmniPath ligrecextra, Skelly 2018, Yuzwa 2016; predicted; stimulation; Cytokine; secreted ligand; curators' verdict: correct; PMID 12121660, 35579417, 36930708
2. Il6st (Interleukin-6 receptor subunit beta): listed by Baccin 2020, Cain 2020, CellTalkDB, ConnectomeDB2025, NicheNet v1, OmniPath ligrecextra, Skelly 2018; predicted; stimulation; Cytokine; secreted ligand; curators' verdict: correct; PMID 20610800, 28280243, 22306691, 35579417, 36930708
3. Gosr1 (Golgi SNAP receptor complex member 1): listed by Yuzwa 2016
4. Il12rb2 (Interleukin-12 receptor subunit beta-2): listed by NicheNet v1; predicted

Ligand: Ebi3
Protein name: Interleukin-27 subunit beta